# Collecting duct acid secretion
KEGG reference pathway map04966
Class: Organismal Systems > Excretory system

One of the important roles of the collecting duct segment of the kidney nephron is acid secretion. As daily food intake loads acid into the body, urinary acid excretion is essential, and urine pH can drop as low as 4.5. The alpha-intercalated cell of collecting duct is the main responsible for hydrogen secretion into the urine. The carbon dioxide, which is generated in the cells and enters from the blood, is changed to carbonic acid. This carbonic acid is divided into hydrogen ion and bicarbonate ion. Intracellular CA II catalyses the formation of these ions. The hydrogen ion is secreted into the lumen by the luminal H(+)-ATPase. The bicarbonate ion is transported to the blood side by the anion exchanger type 1. Hydrogen ion in the lumen is trapped by urinary buffers. These include ammonium and phosphate.

## Interactions and regulation
  H+ changes state to H+.
  HCO3- changes state to HCO3-.
  Cl- changes state to Cl-.
  CO2 changes state to CO2.

## Orthologs on the map
  H+/K+-exchanging ATPase subunit alpha (ATP4A, K01542) [EC 7.2.2.19]: human ATP4A
  H+/K+-exchanging ATPase subunit beta (ATP4B, K01543) [EC 7.2.2.19]: human ATP4B
  V-type H+-transporting ATPase subunit A (ATPeV1A, ATP6A, K02145) [EC 7.1.2.2]: human ATP6V1A; budding yeast VMA1
  V-type H+-transporting ATPase subunit d (ATPeV0D, ATP6D, K02146): human ATP6V0D2, ATP6V0D1; budding yeast VMA6
  V-type H+-transporting ATPase subunit B (ATPeV1B, ATP6B, K02147): human ATP6V1B1, ATP6V1B2; budding yeast VMA2
  V-type H+-transporting ATPase subunit C (ATPeV1C, ATP6C, K02148): human ATP6V1C2, ATP6V1C1; budding yeast VMA5
  V-type H+-transporting ATPase subunit D (ATPeV1D, ATP6M, K02149): human ATP6V1D; budding yeast VMA8
  V-type H+-transporting ATPase subunit E (ATPeV1E, ATP6E, K02150): human ATP6V1E1, ATP6V1E2; budding yeast VMA4
  V-type H+-transporting ATPase subunit F (ATPeV1F, ATP6S14, K02151): human ATP6V1FP2, ATP6V1F; budding yeast VMA7
  V-type H+-transporting ATPase subunit G (ATPeV1G, ATP6G, K02152): human ATP6V1G3, ATP6V1G2, ATP6V1G1; budding yeast VMA10
  V-type H+-transporting ATPase subunit e (ATPeV0E, ATP6H, K02153): human ATP6V0E2, ATP6V0E1; budding yeast VMA9
  V-type H+-transporting ATPase subunit a (ATPeV0A, ATP6N, K02154): human TCIRG1, ATP6V0A2, ATP6V0A4, ATP6V0A1; budding yeast STV1, VPH1
  V-type H+-transporting ATPase 16kDa proteolipid subunit (ATPeV0C, ATP6L, K02155): human ATP6V0C; budding yeast VMA3, VMA11
  chloride channel Kb (CLCNKB, K05018): human CLCNKB
  solute carrier family 4 (anion exchanger), member 1 (SLC4A1, AE1, K06573): human SLC4A1
  solute carrier family 12 (potassium/chloride transporter), member 7 (SLC12A7, KCC4, K13627): human SLC12A7
  carbonic anhydrase 2 (CA2, K18245) [EC 4.2.1.1]: human CA2

## Compounds
  H2O (C00001)
  CO2 (C00011)
  Ammonia (C00014)
  H+ (C00080)
  Potassium cation (C00238)
  HCO3- (C00288)
  Cl- (C00698)
  Carbonic acid (C01353)

## Related pathways
  Tight junction (map04530)

## References
  Wagner CA et al. Renal acid-base transport: old and new players. Nephron Physiol 103:p1-6 (2006) doi:10.1159/000090217
  Wagner CA et al. Regulated acid-base transport in the collecting duct. Pflugers Arch 458:137-56 (2009) doi:10.1007/s00424-009-0657-z
  Koeppen BM. The kidney and acid-base regulation. Adv Physiol Educ 33:275-81 (2009) doi:10.1152/advan.00054.2009
  Hayashi M. Physiology and pathophysiology of acid-base homeostasis in the kidney. Intern Med 37:221-5 (1998) PMID:9550618
  Fry AC and Karet FE. Inherited renal acidoses. Physiology (Bethesda) 22:202-11 (2007) doi:10.1152/physiol.00044.2006
  Pereira PC et al. Molecular pathophysiology of renal tubular acidosis. Curr Genomics 10:51-9 (2009) doi:10.2174/138920209787581262
  Rodriguez-Soriano J. New insights into the pathogenesis of renal tubular acidosis--from functional to molecular studies. Pediatr Nephrol 14:1121-36 (2000) doi:10.1007/s004670000407
  Alper SL. Genetic diseases of acid-base transporters. Annu Rev Physiol 64:899-923 (2002) doi:10.1146/annurev.physiol.64.092801.141759
  PubMed ids linked to this entry: 11045400, 11826292, 16352913, 17557941, 19277700, 19721811, 19948674, 9550618
